Organism: Homo sapiens
Source: DisGeNet, disease

Members (16):
AKT2, APC, BRAF, BRCA1, BRCA2, CDKN2A, EP300, KRAS, MAP2K4, RBBP8, RNF43, SMAD4, SOD2, STK11, TCHP, TP53

Category: Pancreatic carcinoma